CDP (cpd00096) in ModelSEED biochemistry

formula C9H12N3O11P2, charge -3, mass 401.0; SMILES Nc1ccn([C@@H]2O[C@H](COP(=O)([O-])OP(=O)([O-])[O-])[C@@H](O)[C@H]2O)c(=O)n1; InChIKey ZWIADYZPOWUWEW-XVFCMESISA-K

Synonyms: 5'-O-[(phosphonatooxy)phosphinato]cytidine; CDP trianion; Cytidine 5'-diphosphate; Cytidine diphosphate; cytidine 5'-diphosphate; cytidine 5'-diphosphate(2-); cytidine 5'-pyrophosphate; cytidine 5'-pyrophosphate(2-)

KEGG C00112; MetaCyc CDP; ChEBI 58069; BiGG cdp

Formed in:
- ATP + CMP <=> ADP + CDP (rxn00364, EC 2.7.4.14, 2.7.4.25)
- H2O + CTP => Phosphate + H+ + CDP (rxn00408, EC 3.6.1.15, 3.6.1.5)
- Pyruvate + CTP <=> Phosphoenolpyruvate + H+ + CDP (rxn00411, EC 2.7.1.40)
- CTP + D-fructose-6-phosphate <=> H+ + CDP + D-fructose-1,6-bisphosphate (rxn00554, EC 2.7.1.11)
- CTP + Sedoheptulose7-phosphate <=> H+ + CDP + Sedoheptulose 1,7-bisphosphate (rxn01346, EC 2.7.1.11)
- CTP + D-Tagatose 6-phosphate <=> H+ + CDP + D-Tagatose 1,6-biphosphate (rxn02315, EC 2.7.1.11)
- CTP + L-Cysteine + Phosphopantetheine => Phosphate + H+ + CDP + (R)-4'-Phosphopantothenoyl-L-cysteine (rxn02955, EC 6.3.2.5)
- Phosphate => CDP (rxn05845, EC 2.7.7.8)
- CTP + Dolichol <=> H+ + CDP + Dolichyl phosphate (rxn05920, EC 2.7.1.108)
- H2O + dCDP + trdox <=> CDP + trdrd (rxn06076, EC 1.17.4.1)
- CDP-abequose + D-Mannosyl-L-rhamnosyl-D-galactose-1-diphospholipid <=> H+ + CDP + D-Abequosyl-D-mannosyl-rhamnosyl-D-galactose-1-diphospholipid (rxn06733, EC 2.4.1.60)
- CTP + Mevalonic acid <=> H+ + CDP + 5-phosphomevalonate (rxn09616)
- CDP [inside] <=> CDP [outside] (rxn09822)
- CTP + L-Cysteine + 4-phosphopantothenate => Phosphate + H+ + CDP + (R)-4'-Phosphopantothenoyl-L-cysteine (rxn10003)
- 2 UDP-glucose + 2 CDPethanolamine + 3 CMP-KDO + kdo2-lipid a + 3 ADP-L-glycero-D-manno-heptose <=> 3 ADP + 2 UDP + 3 CMP + 3 H+ + 2 CDP + lipopolysaccharide (Ecoli) (rxn10088)
- CTP + Toxopyrimidine <=> H+ + CDP + 4-Amino-5-phosphomethyl-2-methylpyrimidine (rxn10625)
- CTP + Riboflavin <=> FMN + H+ + CDP (rxn14039, EC 2.7.1.161)
- CTP + beta-D-Fructose 6-phosphate <=> H+ + CDP + beta-D-Fructose 1,6-bisphosphate (rxn15063, EC 2.7.1.11)
- CTP + 2-trans,6-trans-Farnesol <=> H+ + CDP + trans,trans-Farnesyl phosphate (rxn16690, EC 2.7.1.-)
- CTP + trans,trans-Farnesyl phosphate <=> CDP + Farnesyldiphosphate (rxn16691, EC 2.7.4.-, 2.7.4.32)
- CTP + 1,2-Diacyl-sn-glycerol <=> H+ + CDP + 1,2-diacyl-sn-glycerol 3-phosphate (rxn16789, EC 2.7.1.174)
- CDP-abequose + D-Mannosyl-L-rhamnosyl-D-galactose-1-diphospholipid <=> H+ + CDP + D-abequosyl-D-mannosyl-L-rhamnosyl-D-galactose-1-diphospholipid (rxn19022, EC 2.4.1.60)
- H2O + dCDP + Ox-Thioredoxin <=> CDP + Red-Thioredoxin (rxn19277, EC 1.17.4.1)
- CTP + DOLICHOL <=> H+ + CDP + DOLICHOLP (rxn19636, EC 2.7.1.108)
- H2O + dCDP + Reduced-NrdH-Proteins <=> 4 H+ + CDP + Oxidized-NrdH-Proteins (rxn20782, EC 1.17.4.-)
- CTP + (2E,6E,10E)-geranylgeranyl monophosphate <=> CDP + Geranylgeranyl diphosphate (rxn22003, EC 2.7.4.-)
- CTP + Geranylgeraniol <=> H+ + CDP + (2E,6E,10E)-geranylgeranyl monophosphate (rxn22004, EC 2.7.1.-)
- CTP + 1,2-Diacyl-sn-glycerol <=> H+ + CDP + L-PHOSPHATIDATE (rxn23276, EC 2.7.1.174)
- CTP + Phytol <=> H+ + CDP + phytolmonophosphate (rxn24376, EC 2.7.1.-, 2.7.1.182)
- O-1,4-alpha-L-Dihydrostreptosyl-streptidine 6-phosphate + CDP-N-methyl-L-glucosamine <=> H+ + CDP + Dihydrostreptomycin 6-phosphate (rxn25594)
- H+ [outside] + CDP [outside] <=> H+ [inside] + CDP [inside] (rxn29854)
- CDP-abequose + Undecaprenyl diphosphate galactose-rhamnose-mannose <=> H+ + CDP + Undecaprenyl diphosphate galactose-rhamnose-mannose-abequose (rxn30535)
- CTP + Dolichol <=> H+ + CDP + DOLICHOLP (rxn30659)
- CTP + Deoxycytidine <=> H+ + CDP + dCMP (rxn36681, EC 2.7.1.74)
- CDP-glucose + beta-D-Fructose <=> H+ + Sucrose + CDP (rxn37265, EC 2.4.1.13)
- CDP-glucose + beta-D-fructopyranose <=> H+ + Sucrose + CDP (rxn37268, EC 2.4.1.13)
- CTP + phytolmonophosphate <=> CDP + Phytyl diphosphate (rxn37294, EC 2.7.4.-)
- CTP + 2-mono-C18:1 <=> H+ + CDP + 1-Acyl-sn-glycerol 3-phosphate (rxn43737)
- H2O + dCDP + Oxidized-NrdH-Proteins <=> CDP + Reduced-NrdH-Proteins (rxn48388)
- CTP + di-trans,poly-cis-dolichol <=> H+ + CDP + Dolichyl phosphate (rxn48810)
- CTP + a 1,2-diacyl-sn-glycerol <=> H+ + CDP + a 1,2-diacyl-sn-glycero-3-phosphate (rxn49725)
- CTP + 1,2-diolein <=> H+ + CDP + 1,2-(9Z-octadecenoyl)-sn-glycero-3-phosphate (rxn51767)
- D-glucose-6-phosphate + CDP-glucose <=> H+ + CDP + Trehalose 6-phosphate (rxn53588)
- CDPtyvelose + D-Mannosyl-L-rhamnosyl-D-galactose-1-diphospholipid <=> H+ + CDP + alpha-D-Tyv-(1->3)-alpha-D-Man-(1->4)-alpha-L-Rha-(1->3)-alpha-D-Gal-di-trans,octa-cis-undecaprenyl diphosphate (rxn55928)
- CDP-abequose + alpha-L-2OAcRha-(1->2)-alpha-D-Man-(1->2)-alpha-D-Man-(1->3)-alpha-D-Gal-di-trans,octa-cis-undecaprenyl diphosphate <=> H+ + CDP + alpha-D-Abe-(1->3)-alpha-L-Rha2OAc-(1->2)-alpha-D-Man-(1->2)-alpha-D-Man-(1->3)-alpha-D-Gal-di-trans,octa-cis-undecaprenyl diphosphate (rxn56211)
- CDP-glucose + Escherichia coli serotype O:157 O antigen <=> H+ + CDP + Salmonella enterica serotype O:30 O antigen (Urbana) (rxn58955)
- CDPtyvelose + beta-D-Man-(1->4)-alpha-L-Rha-(1->3)-alpha-D-Gal-diphospho-di-trans,octa-cis-undecaprenol <=> H+ + CDP + alpha-D-Tyv-(1->3)-beta-D-Man-(1->4)-alpha-L-Rha-(1->3)-alpha-D-Gal-PP-Und (rxn59034)
- CDPparatose + D-Mannosyl-L-rhamnosyl-D-galactose-1-diphospholipid <=> H+ + CDP + alpha-D-Par-(1->3)-alpha-D-Man-(1->4)-alpha-L-Rha-(1->3)-alpha-D-Gal-PP-Und (rxn59957)
Consumed in:
- H2O + CDP => Phosphate + CMP + H+ (rxn00366, EC 3.6.1.5, 3.6.1.6)
- ATP + CDP <=> ADP + CTP (rxn00409, EC 2.7.4.6)
- CDP + glutaredoxin (reduced) <=> H2O + dCDP + glutaredoxin (oxidized) (rxn09233)
- CDP + thioredoxin-dithiol <=> H2O + dCDP + trdox (rxn13080)
- CDP + Donor-H2 <=> H2O + dCDP + Acceptor (rxn21940, EC 1.17.4.-)
- CDP + ReThio <=> H2O + Deoxy-CDP + ThioS (rxn34037, EC 1.17.4.1)
- H+ + CDP => CDP-abequose + D-Mannosyl-L-rhamnosyl-D-galactose-1-diphospholipid (rxn41381, EC 2.4.1.60)
- CDP => CTP (rxn53889)